# Norethindrone
KEGG compound C05028
Also called: 19-Norethisterone; 19-Nor-17alpha-ethynyl-17beta-hydroxy-4-androsten-3-one

Properties
- Formula: C20H26O2
- Exact mass: 298.1933
- Mol weight: 298.42

Classification
- Lipids > ST  Sterol lipids > ST02 Steroids > ST0203 C21 steroids (gluco/mineralocorticoids, progestogins) and derivatives

Comment
- Same as: D00182

Cross-references
- CAS: 68-22-4
- PubChem: 7499
- ChEBI: 7627
- LIPIDMAPS: LMST02030097
- PDB-CCD: NDR[PDBj]
- NIKKAJI: J1.416H
